Relations of Homo sapiens FMO9P in Comparative Toxicogenomics Database, through Pathway Commons

FMO9P is affected by benzo[a]pyrene [PMID 27901495]; leflunomide [PMID 28988120].